Organism: Homo sapiens
Source: miRTarBase
Content: experimentally tested microRNA to target interactions; genes are those of the organism named

Weak evidence from HITS-CLIP, PMID 19536157 (1):
TBC1D16

Weak evidence from HITS-CLIP, PMID 23313552 (1):
- DST (dystonin)

Weak evidence from HITS-CLIP, PMID 23824327 (1):
- LSAMP (limbic system associated membrane protein)

Weak evidence from PAR-CLIP, PMID 20371350 (2):
- PPP2CA (protein phosphatase 2 catalytic subunit alpha)
- KIAA1586 (KIAA1586)

Weak evidence from PAR-CLIP, PMID 23592263 (2):
MT2A ARHGAP1

Weak evidence from PAR-CLIP, PMID 23708386 (1):
- EMX2 (empty spiracles homeobox 2)

Weak evidence from PAR-CLIP, PMID 24398324 (1):
PLAGL2

Weak evidence from PAR-CLIP, PMID 27292025 (1):
BACE2

microRNA: hsa-miR-553
